ITGB7 (Homo sapiens): relations recorded in Comparative Toxicogenomics Database
Pathway Commons computed the links between genes from records about chemicals. Many just mean that two genes share a chemical or a treatment in the cited papers.

ITGB7 is affected by 2,3,7,8-tetrachlorodibenzodioxine [PMID 17337447, 18089838, 18755850, 23238561, 33387578]; Arsenic Trioxide [PMID 15761015]; CGP 52608 [PMID 28238834]; KN-93 [PMID 18089838]; Vanadium [PMID 19000753]; Vincristine [PMID 23649840]; aflatoxin B1 [PMID 27153756]; all-trans-retinoic acid [PMID 15498508, 17218384, 33167477]; aristolochic acid A [PMID 33212167]; benzo[a]pyrene [PMID 20064835, 27901495]; cisplatin [PMID 27594783]; diethylstilbestrol [PMID 15766595]; formaldehyde [PMID 23649840]; fulvestrant [PMID 31601247]; methyl methanesulfonate [PMID 23649840]; nickel atom [PMID 24768652, 25583101]; ozone [PMID 23033980]; perfluorohexanesulfonic acid [PMID 25812627]; perfluorononanoic acid [PMID 25812627]; perfluorooctane-1-sulfonic acid [PMID 25812627]; perfluorooctanoic acid [PMID 25812627]; sulforaphane [PMID 26833863]; tamibarotene [PMID 15498508, 17229644].
ITGB7 is in a complex with RORA.